A KEGG ortholog group

## Pathways
- Protein export (map03060)
- Protein processing in endoplasmic reticulum (map04141)

## Diseases
- Polycystic liver disease (H00545)

## Functional classification
- KEGG Orthology (KO) > Brite Hierarchies > Protein families: genetic information processing > Chaperones and folding catalysts
- KEGG Orthology (KO) > Brite Hierarchies > Protein families: signaling and cellular processes > Secretion system
- Chaperones and folding catalysts > Heat shock proteins > HSP40 / DNAJ
- Secretion system > Sec (secretion) system > Eukaryotic Sec-SRP protein

Name of this ortholog: translocation protein SEC63
KEGG ortholog K09540
Symbol: SEC63, DNAJC23

## Genes in model organisms
- Homo sapiens (human): SEC63
- Mus musculus (house mouse): Sec63
- Drosophila melanogaster (fruit fly): Sec63
- Caenorhabditis elegans (nematode): dnj-29
- Saccharomyces cerevisiae (budding yeast): SEC63
- Arabidopsis thaliana (thale cress): ATERDJ2A, ATERDJ2B
- Rattus norvegicus (rat): Sec63
- Danio rerio (zebrafish): sec63
- Schizosaccharomyces pombe (fission yeast): sec63
- Oryza sativa japonica (Japanese rice): DJC43

## Cross-references
- TC: 3.A.5.8 3.A.5.9

## References
- Rapoport TA. Protein translocation across the eukaryotic endoplasmic reticulum and bacterial plasma membranes. Nature 450:663-9 (2007) doi:10.1038/nature06384
- Young BP et al. Sec63p and Kar2p are required for the translocation of SRP-dependent precursors into the yeast endoplasmic reticulum in vivo. EMBO J 20:262-71 (2001) doi:10.1093/emboj/20.1.262
